Tricarboxylic acid cycle in Staphylococcus aureus (strain N315)

Class: Carbohydrate metabolism

Sub-pathway: (S)-malate from fumarate
Step 1 of 1: Fumarate hydratase class II, gene fumC (SA1669), UniProt P64173, EC 4.2.1.2
  (S)-malate = fumarate + H2O [RHEA:12460]
  Location: Cytoplasm
  Evidence for the pathway: by sequence model

Sub-pathway: oxaloacetate from (S)-malate (quinone route)
Step 1 of 1: Probable malate:quinone oxidoreductase 1, gene mqo1 (SA2155), UniProt P65422, EC 1.1.5.4
  (S)-malate + a quinone = a quinol + oxaloacetate [RHEA:46012]
  Cofactors: FAD
  Evidence for the pathway: by sequence model
Step 1 of 1: Probable malate:quinone oxidoreductase 2, gene mqo2 (SA2400), UniProt P99115, EC 1.1.5.4
  (S)-malate + a quinone = a quinol + oxaloacetate [RHEA:46012]
  Cofactors: FAD
  Evidence for the pathway: by sequence model

Sub-pathway: isocitrate from oxaloacetate
Step 2 of 2: Aconitate hydratase A, gene acnA (SA1184), UniProt P99148, EC 4.2.1.3, 4.2.1.99
  citrate = D-threo-isocitrate [RHEA:10336]
  (2S,3R)-3-hydroxybutane-1,2,3-tricarboxylate = 2-methyl-cis-aconitate + H2O [RHEA:17941]
  Cofactors: [4Fe-4S] cluster
  Evidence for the pathway: by similarity

Sub-pathway: succinate from succinyl-CoA (ligase route)
Step 1 of 1: Succinate--CoA ligase [ADP-forming] subunit beta, gene sucC (SA1088), UniProt P99071, EC 6.2.1.5
  succinyl-CoA + ADP + phosphate => succinate + ATP + CoA [RHEA:17661]
  succinyl-CoA + GDP + phosphate => GTP + succinate + CoA [RHEA:22120]
  Cofactors: Mg(2+)
  Evidence for the pathway: by sequence model
Step 1 of 1: Succinate--CoA ligase [ADP-forming] subunit alpha, gene sucD (SA1089), UniProt P99070, EC 6.2.1.5
  succinyl-CoA + ADP + phosphate => succinate + ATP + CoA [RHEA:17661]
  succinyl-CoA + GDP + phosphate => GTP + succinate + CoA [RHEA:22120]
  Evidence for the pathway: by sequence model
